Glycolysis in cardiomyocytes is upregulated in the oxaliplatin treated mice
Oxaliplatin-induced cardiotoxicity in mice is connected to the changes in energy metabolism in the heart tissue. Junwei Du, et al. bioRxiv. 2023 May 25;NA(NA). PMC10245950, F12

Abbreviations of enzymes and proteins with encoded genes is in parenthesis: ALDOA, aldolase A (Aldoa); ALDOB, aldolase B (Aldob); ENO1/2/3, enolase 1, 2 and 3 (Eno1, Eno2 and Eno3); GAPDH, glyceraldehyde-3-phosphate dehydrogenase (Gapdh); GCK, glucokinase (Gck); GLUT1, glucose transporter 1 (Slc2a1); GLUT3, glucose transporter 3 (Slc2a3); GLUT4, glucose transporter 4; HK2, hexokinase 2/3 HK2 and HK3 (Hk2 and Hk3); LDHB, lactose dehydrogenase B (Ldhb); PGAM2, phosphoglycerate mutase 2 (Pgam2); MCT1,3,6 monocarboxylic acid transporters 1, 3, 6 (Slc16a1, Slc16a3, Slc16a6); phosphofructokinases, PKFL, liver type (Pfkl); PKFM, muscle type (Pfkm); and PKFP, pallet type (Pfkp); PKM, pyruvate kinase, muscle type (Pkm); TPI1, topoisomerase 1 (Tpi1). The schematics is in part based on KEGG Pathways and ref (67). Blue – upregulated genes, grey – unaffected genes, red downregulated genes

Possible Homo sapiens genes, matched automatically to the figure's text: HK1, HK2, HK3, GCK, HT, PGK1, PGAM1, PGAM2, FBP2, ALDOA, ALDOB, ENO1, ENO3, ENO2, PKM, GAPDH, LDHA, LDHB
